Type: protein
Organism: Homo sapiens

Curated causal relations that act on it:
- ethanol (chemical) up-regulates the activity of [this protein] by chemical activation.
  Evidence (PMID 8700149; Xenopus laevis, oocyte): Pharmacologically relevant concentrations of ethanol (10-200 mM) reversibly potentiated the glycine receptor function in all receptors. Ethanol potentiation depended on the glycine concentration used, with decreased potentiation observed at higher glycine concentrations.
- glycine (small molecule) up-regulates the activity of [this protein] by chemical activation.
  Evidence (PMID 18721822; Homo sapiens, retina, spinal cord, brain stem): The glycine receptor chloride channel (GlyR), a member of the pentameric Cys-loop ion channel receptor family, mediates inhibitory neurotransmission in the spinal cord, brainstem and retina.

Regulated entity: GLRA2
Identifier: P23416
Protein name: Glycine receptor subunit alpha-2